AMD1 (Homo sapiens): relations recorded in Recon X
The pairs below are inferred automatically from reactions and complexes. Any citations are for those, not for the pair itself.

AMD1 catalyses a step that follows the step catalysed by CYP27A1 [PMID 2403362, 2460457]; GAMT [PMID 2001229, 2460457]; MAT1A [PMID 2460457, 9175157, 10029540, 10514445, 10644686, 11583147 and 1 more]; MAT2A [PMID 2460457, 9175157, 10029540, 10514445, 10644686, 11583147 and 1 more]; MAT2B [PMID 2460457, 9175157, 10029540, 10514445, 10644686, 11583147 and 1 more].
AMD1 catalyses a step that precedes the step catalysed by SMS [PMID 2460457, 7546290, 10029540, 11583147]; SRM [PMID 2069720, 2460457, 8343131, 10029540, 11583147].
AMD1 controls consumption of S-adenosyl-L-methionine [PMID 2460457].
AMD1 controls production of S-adenosylmethioninaminium [PMID 2460457, 10029540, 11583147].